wedelolactone
Homo sapiens, Comparative Toxicogenomics Database, MeSH C051122

Wedelolactone results in decreased activity of protein:
- SLC22A6, SLC22A8 (PMID 32159797)
- IKBKB (PMID 25450232)

Wedelolactone results in increased cleavage of protein:
- PARP1 (PMID 22733624)

Interactions in context:
- CAT protein inhibits the reaction [wedelolactone results in increased cleavage of PARP1 protein] (PMID 22733624)
- [wedelolactone results in decreased activity of IKBKB protein] which results in decreased phosphorylation of NFKBIA protein (PMID 25450232)
- wedelolactone inhibits the reaction [TNF protein results in increased expression of IL6 mRNA] (PMID 27793764)
- Acetylcysteine inhibits the reaction [wedelolactone results in increased cleavage of PARP1 protein] (PMID 22733624)
- Buthionine Sulfoximine promotes the reaction [wedelolactone results in increased cleavage of PARP1 protein] (PMID 22733624)
- S-ethyl glutathione inhibits the reaction [wedelolactone results in increased cleavage of PARP1 protein] (PMID 22733624)
- wedelolactone inhibits the reaction [TNF protein results in increased expression of PTGS2 protein] (PMID 27793764)
- wedelolactone affects the localization of and results in decreased activity of RELA protein (PMID 26422990)
- wedelolactone inhibits the reaction [Palmitic Acid affects the localization of and results in increased activity of RELA protein] (PMID 26422990)
- wedelolactone inhibits the reaction [Palmitic Acid results in increased expression of SELE mRNA] (PMID 26422990)
- [wedelolactone results in decreased activity of SLC22A6 protein] which results in increased susceptibility to and results in increased activity of aristolochic acid I (PMID 32159797)
- [wedelolactone results in decreased activity of SLC22A8 protein] which results in increased susceptibility to and results in increased activity of aristolochic acid I (PMID 32159797)
- wedelolactone inhibits the reaction [TNF protein results in increased abundance of Dinoprostone] (PMID 27793764)
- wedelolactone inhibits the reaction [TNF protein results in increased abundance of Thromboxane B2] (PMID 27793764)
- wedelolactone inhibits the reaction [Palmitic Acid results in increased expression of VCAM1 mRNA] (PMID 26422990)

Effects on cell and tissue processes:
- Acetylcysteine inhibits the reaction [wedelolactone results in increased cell death], in Breast, Cell Line, Tumor (PMID 22733624)
- Buthionine Sulfoximine promotes the reaction [wedelolactone results in increased cell death], in Breast, Cell Line, Tumor (PMID 22733624)
- CAT protein inhibits the reaction [wedelolactone results in increased cell death], in Breast, Cell Line, Tumor (PMID 22733624)
- S-ethyl glutathione inhibits the reaction [wedelolactone results in increased cell death], in Breast, Cell Line, Tumor (PMID 22733624)
- wedelolactone results in increased cell death, in Breast, Cell Line, Tumor (PMID 22733624)
- wedelolactone inhibits the reaction [Palmitic Acid results in increased positive regulation of cell death], in Human Umbilical Vein Endothelial Cells (PMID 26422990)
- wedelolactone inhibits the reaction [Palmitic Acid results in increased positive regulation of NIK/NF-kappaB signaling], in Human Umbilical Vein Endothelial Cells (PMID 26422990)
- wedelolactone results in decreased positive regulation of NIK/NF-kappaB signaling, in Human Umbilical Vein Endothelial Cells (PMID 26422990)
- wedelolactone results in decreased positive regulation of NIK/NF-kappaB signaling, in Caco-2 Cells (PMID 27793764)
- [wedelolactone results in decreased positive regulation of NIK/NF-kappaB signaling] which affects the localization of RELA protein, in Caco-2 Cells (PMID 27793764)
